# The Synthetic Carbon-NanoHorn (SC-NH) Family (TC 2.B.114)

Transporter Classification Database family. Class 2: Electrochemical Potential-driven Transporters; subclass 2.B: Nonribosomally synthesized porters.

The Synthetic Carbon-NanoHorn (SC-NH) Family

Single-walled carbon nanohorn (SWNH or SWCNH) is the name given by Sumio Iijima and colleagues in 1999 to horn-shaped sheath aggregate of graphene sheets (see Wikepedia). Very similar structures had been observed in 1994 by Peter J.F. Harris, Edman Tsang, John Claridge and Malcolm Green. Ever since the discovery of the fullerene,[4] the family of carbon nanostructures has been steadily expanded. Included in this family are single-walled and multi-walled carbon nanotubes (SWNTs and MWNTs), carbon onions and cones and, most recently, SWNHs. These SWNHs with about 40–50 nm in tubule length and about 2–3 nm in diameter are derived from SWNTs and ended by a five-pentagon conical cap with a cone opening angle of ~20o. Moreover, thousands of SWNHs associate with each other to form the ‘dahlia-like' and ‘bud-like’ structured aggregates which have an average diameter of about 80–100 nm. The former consists of tubules and graphene sheets protruding from its surface like petals of a dahlia, while the latter is composed of tubules developing inside the particle itself. Their unique structures with high surface area and microporosity make SWNHs become a promising material for gas adsorption, biosensing, drug delivery, gas storage and catalyst support for fuel cell. Single-walled carbon nanohorns are an example of the family of carbon nanocones

Cisplatin encapsulation into carbon nanohorns (CNH) is a promising nanoformulation to circumvent the drug dissipation and to specifically accumulate it in tumor sites (Almeida et al. 2023). Biased molecular dynamics simulations were used to analyze the transmembrane transport of the CNH loaded with cisplatin through a breast cancer cell membrane prototype. The simulations revealed a four-stage mechanism: approach, insertion, permeation, and internalization. Despite the lowest structural disturbance of the membrane provided by the nanocarrier, the average free energy barrier for translocation was 55.2 kcal/mol, suggesting that the passive process is kinetically unfavorable. In contrast, the free energy profiles revealed potential wells of -6.8 kcal /mol along the insertion stage in the polar heads region of the membrane, which might enhance the retention of the drug in tumor sites. Therefore, the most likely cisplatin delivery mechanism may involve the adsorption and retention of CNH on the surface of cancer cells, allowing the loaded cisplatin be slowly released and passively transported through the cell membrane (Almeida et al. 2023).